Candidate Homo sapiens genes, from OCR of the figure and alias matching: DCT, WNK1, OSR1, WNK4, SGK1
Candidate Mus musculus genes, from OCR of the figure and alias matching: Dct, Wnk1, Osr1, Wnk4, ci, Sgk1

Caption: Proposed model of WNK4 signaling pathway mediating NCC regulation in DCT. WNK1 and WNK4 were shown to phosphorylate SPAK/OSR1 and subsequently phosphorylate NCC to activate NCC, whereas our present data also showed that WNK4 also phosphorylates ERK1/2 and subsequently decreases NCC protein expression, suggesting that WNK4-ERK1/2 signaling pathway is inhibitory in NCC regulation. Aldo, aldosterone; SGK1, serum glucocorticoid-regulated kinase 1; WNK4 PHA II mutant indicates either E562K or R1185C; ERK1/2 is one component of MAPK signaling pathway. Gray black lines indicate the known stimulatory signaling pathways. Thick black lines indicate the novel inhibitory signaling pathway. + Sign indicates a stimulatory effect and − sign indicates an inhibitory effect.
Paper: WNK4 inhibits NCC protein expression through MAPK ERK1/2 signaling pathway. Bo Zhou, et al. Am J Physiol Renal Physiol. 2012 Mar 1;302(5):F533-F539. PMC3353643, F6
Pathway figure: Proposed model of WNK4 signaling pathway mediating NCC regulation in DCT
